Pathway figure: Developmental exposure to methylmercury and ADHD, a literature review of epigenetic studies
Paper: Developmental exposure to methylmercury and ADHD, a literature review of epigenetic studies. Tao Ke, et al. Environ Epigenet. 2021;7(1):dvab014. PMC8648069, F1

Caption: Potential impacts of developmental MeHg exposures on dopamine neurotransmission. The developing brain of fetus is susceptible to environmental exposure to neurotoxins. The primary pathway for dopamine synthesis involves several enzymes including TH and DDC. For the dopamine neurotransmission, MeHg exposure can alter the epigenetic regulation of the TH gene and potentiate the effect of dopamine neurotransmission agonists such as amphetamine []. TH, tyrosine hydroxylase; L-DOPA, L-3,4-dihydroxyphenylalanine; DDC, DOPA decarboxylase; VMAT, vesicular monoamine transporter 2; DAT, dopamine transporter
